3-Pyridinecarboxylic acid, 1,4-dihydro-2,6-dimethyl-5-nitro-4-(2-(trifluoromethyl)phenyl)-, Methyl ester
Rattus norvegicus, Comparative Toxicogenomics Database, MeSH D001498

3-Pyridinecarboxylic acid, 1,4-dihydro-2,6-dimethyl-5-nitro-4-(2-(trifluoromethyl)phenyl)-, Methyl ester results in increased expression of protein:
- Bdnf (PMID 11279263)
- Calca (PMID 2470235)
- Fos (PMID 7534335)

3-Pyridinecarboxylic acid, 1,4-dihydro-2,6-dimethyl-5-nitro-4-(2-(trifluoromethyl)phenyl)-, Methyl ester results in increased expression of mRNA:
- Bdnf (PMID 11279263)
- Fos (PMID 7534335)

3-Pyridinecarboxylic acid, 1,4-dihydro-2,6-dimethyl-5-nitro-4-(2-(trifluoromethyl)phenyl)-, Methyl ester results in increased phosphorylation of protein:
- Creb1 (PMID 11279263)

3-Pyridinecarboxylic acid, 1,4-dihydro-2,6-dimethyl-5-nitro-4-(2-(trifluoromethyl)phenyl)-, Methyl ester results in increased secretion of protein:
- Ins1 (PMID 23530660)

Interactions in context:
- 3-Pyridinecarboxylic acid, 1,4-dihydro-2,6-dimethyl-5-nitro-4-(2-(trifluoromethyl)phenyl)-, Methyl ester promotes the reaction [decamethrin results in increased expression of BDNF exon] (PMID 22079160)
- 3-Pyridinecarboxylic acid, 1,4-dihydro-2,6-dimethyl-5-nitro-4-(2-(trifluoromethyl)phenyl)-, Methyl ester promotes the reaction [decamethrin results in increased expression of BDNF mRNA] (PMID 22079160)
- Nifedipine inhibits the reaction [3-Pyridinecarboxylic acid, 1,4-dihydro-2,6-dimethyl-5-nitro-4-(2-(trifluoromethyl)phenyl)-, Methyl ester results in increased expression of BDNF protein] (PMID 11279263)
- Nitrendipine inhibits the reaction [3-Pyridinecarboxylic acid, 1,4-dihydro-2,6-dimethyl-5-nitro-4-(2-(trifluoromethyl)phenyl)-, Methyl ester results in increased expression of CALCA protein] (PMID 2470235)
- 3-Pyridinecarboxylic acid, 1,4-dihydro-2,6-dimethyl-5-nitro-4-(2-(trifluoromethyl)phenyl)-, Methyl ester inhibits the reaction [DRD2 protein results in decreased transport of Barium] (PMID 11124974)
- delta-hexachlorocyclohexane inhibits the reaction [3-Pyridinecarboxylic acid, 1,4-dihydro-2,6-dimethyl-5-nitro-4-(2-(trifluoromethyl)phenyl)-, Methyl ester results in increased expression of FOS mRNA] (PMID 7534335)
- delta-hexachlorocyclohexane inhibits the reaction [3-Pyridinecarboxylic acid, 1,4-dihydro-2,6-dimethyl-5-nitro-4-(2-(trifluoromethyl)phenyl)-, Methyl ester results in increased expression of FOS protein] (PMID 7534335)
- Nifedipine inhibits the reaction [3-Pyridinecarboxylic acid, 1,4-dihydro-2,6-dimethyl-5-nitro-4-(2-(trifluoromethyl)phenyl)-, Methyl ester results in increased expression of FOS protein] (PMID 7534335)
- Quercetin promotes the reaction [3-Pyridinecarboxylic acid, 1,4-dihydro-2,6-dimethyl-5-nitro-4-(2-(trifluoromethyl)phenyl)-, Methyl ester results in increased secretion of INS1 protein] (PMID 23530660)
- [NGF protein co-treated with 3-Pyridinecarboxylic acid, 1,4-dihydro-2,6-dimethyl-5-nitro-4-(2-(trifluoromethyl)phenyl)-, Methyl ester] results in increased uptake of Calcium (PMID 1374475)

Effects on cell and tissue processes:
- 3-Pyridinecarboxylic acid, 1,4-dihydro-2,6-dimethyl-5-nitro-4-(2-(trifluoromethyl)phenyl)-, Methyl ester affects calcium ion homeostasis, in Pancreas, Cell Line (PMID 23530660)
- [Quercetin co-treated with 3-Pyridinecarboxylic acid, 1,4-dihydro-2,6-dimethyl-5-nitro-4-(2-(trifluoromethyl)phenyl)-, Methyl ester] affects calcium ion homeostasis, in Pancreas, Cell Line (PMID 23530660)
- 3-Pyridinecarboxylic acid, 1,4-dihydro-2,6-dimethyl-5-nitro-4-(2-(trifluoromethyl)phenyl)-, Methyl ester inhibits the reaction [Nifedipine affects cell cycle], in Aorta, Connective Tissue, Fibroblasts, Cells, Cultured (PMID 7541285)
- 3-Pyridinecarboxylic acid, 1,4-dihydro-2,6-dimethyl-5-nitro-4-(2-(trifluoromethyl)phenyl)-, Methyl ester inhibits the reaction [Nifedipine results in decreased cell population proliferation], in Aorta, Connective Tissue, Fibroblasts, Cells, Cultured (PMID 7541285)
- 3-Pyridinecarboxylic acid, 1,4-dihydro-2,6-dimethyl-5-nitro-4-(2-(trifluoromethyl)phenyl)-, Methyl ester affects monoatomic ion transport, in Heart Ventricles (PMID 7685384)
- 3-Pyridinecarboxylic acid, 1,4-dihydro-2,6-dimethyl-5-nitro-4-(2-(trifluoromethyl)phenyl)-, Methyl ester inhibits the reaction [linsidomine results in increased negative regulation of cytosolic calcium ion concentration], in Cerebellar Cortex, Interneurons, Cells, Cultured (PMID 15686499)
- 3-Pyridinecarboxylic acid, 1,4-dihydro-2,6-dimethyl-5-nitro-4-(2-(trifluoromethyl)phenyl)-, Methyl ester results in increased positive regulation of calcium ion transmembrane transport via high voltage-gated calcium channel, in Embryo, Mammalian, Aorta, Thoracic, Muscle, Smooth, Vascular, Cell Line (PMID 30298846)
- bisphenol A inhibits the reaction [3-Pyridinecarboxylic acid, 1,4-dihydro-2,6-dimethyl-5-nitro-4-(2-(trifluoromethyl)phenyl)-, Methyl ester results in increased positive regulation of calcium ion transmembrane transport via high voltage-gated calcium channel], in Embryo, Mammalian, Aorta, Thoracic, Muscle, Smooth, Vascular, Cell Line (PMID 30298846)
- 3-Pyridinecarboxylic acid, 1,4-dihydro-2,6-dimethyl-5-nitro-4-(2-(trifluoromethyl)phenyl)-, Methyl ester results in increased positive regulation of cytosolic calcium ion concentration, in Muscle, Smooth, Vascular, Cells, Cultured (PMID 24449418)
- Simvastatin inhibits the reaction [3-Pyridinecarboxylic acid, 1,4-dihydro-2,6-dimethyl-5-nitro-4-(2-(trifluoromethyl)phenyl)-, Methyl ester results in increased positive regulation of cytosolic calcium ion concentration], in Muscle, Smooth, Vascular, Cells, Cultured (PMID 24449418)
- 3-Pyridinecarboxylic acid, 1,4-dihydro-2,6-dimethyl-5-nitro-4-(2-(trifluoromethyl)phenyl)-, Methyl ester inhibits the reaction [spinasterol promotes the reaction [Glucose results in increased positive regulation of insulin secretion involved in cellular response to glucose stimulus]], in Insulin-Secreting Cells, Cell Line, Tumor (PMID 35270128)
- 3-Pyridinecarboxylic acid, 1,4-dihydro-2,6-dimethyl-5-nitro-4-(2-(trifluoromethyl)phenyl)-, Methyl ester results in increased positive regulation of vasoconstriction, in Aorta (PMID 24842837)
- 3-Pyridinecarboxylic acid, 1,4-dihydro-2,6-dimethyl-5-nitro-4-(2-(trifluoromethyl)phenyl)-, Methyl ester results in increased positive regulation of vasoconstriction, in Aorta, Muscle, Smooth, Vascular, Cells, Cultured (PMID 28068085)
- cyclocurcumin inhibits the reaction [3-Pyridinecarboxylic acid, 1,4-dihydro-2,6-dimethyl-5-nitro-4-(2-(trifluoromethyl)phenyl)-, Methyl ester results in increased positive regulation of vasoconstriction], in Aorta, Muscle, Smooth, Vascular, Cells, Cultured (PMID 28068085)
- isomethyleugenol inhibits the reaction [3-Pyridinecarboxylic acid, 1,4-dihydro-2,6-dimethyl-5-nitro-4-(2-(trifluoromethyl)phenyl)-, Methyl ester results in increased positive regulation of vasoconstriction], in Aorta (PMID 24842837)
- 3-Pyridinecarboxylic acid, 1,4-dihydro-2,6-dimethyl-5-nitro-4-(2-(trifluoromethyl)phenyl)-, Methyl ester results in increased regulation of blood pressure, in Hippocampus, Blood Vessels (PMID 2448012)
- methylatropine inhibits the reaction [3-Pyridinecarboxylic acid, 1,4-dihydro-2,6-dimethyl-5-nitro-4-(2-(trifluoromethyl)phenyl)-, Methyl ester results in increased regulation of blood pressure], in Hippocampus, Blood Vessels (PMID 2448012)
- 3-Pyridinecarboxylic acid, 1,4-dihydro-2,6-dimethyl-5-nitro-4-(2-(trifluoromethyl)phenyl)-, Methyl ester results in increased regulation of vascular associated smooth muscle contraction, in Aorta (PMID 24449418)
- geranylgeraniol inhibits the reaction [Simvastatin inhibits the reaction [3-Pyridinecarboxylic acid, 1,4-dihydro-2,6-dimethyl-5-nitro-4-(2-(trifluoromethyl)phenyl)-, Methyl ester results in increased regulation of vascular associated smooth muscle contraction]], in Aorta (PMID 24449418)
- Mevalonic Acid inhibits the reaction [Simvastatin inhibits the reaction [3-Pyridinecarboxylic acid, 1,4-dihydro-2,6-dimethyl-5-nitro-4-(2-(trifluoromethyl)phenyl)-, Methyl ester results in increased regulation of vascular associated smooth muscle contraction]], in Aorta (PMID 24449418)
- Simvastatin inhibits the reaction [3-Pyridinecarboxylic acid, 1,4-dihydro-2,6-dimethyl-5-nitro-4-(2-(trifluoromethyl)phenyl)-, Methyl ester results in increased regulation of vascular associated smooth muscle contraction], in Aorta (PMID 24449418)
- 3-Pyridinecarboxylic acid, 1,4-dihydro-2,6-dimethyl-5-nitro-4-(2-(trifluoromethyl)phenyl)-, Methyl ester results in increased smooth muscle contraction, in Myometrium (PMID 27164925)
- [Cadmium Chloride results in increased abundance of Cadmium] inhibits the reaction [3-Pyridinecarboxylic acid, 1,4-dihydro-2,6-dimethyl-5-nitro-4-(2-(trifluoromethyl)phenyl)-, Methyl ester results in increased smooth muscle contraction], in Myometrium (PMID 27164925)
- 3-Pyridinecarboxylic acid, 1,4-dihydro-2,6-dimethyl-5-nitro-4-(2-(trifluoromethyl)phenyl)-, Methyl ester results in increased vasoconstriction, in Kidney, Arterioles (PMID 7586223)
- 3-Pyridinecarboxylic acid, 1,4-dihydro-2,6-dimethyl-5-nitro-4-(2-(trifluoromethyl)phenyl)-, Methyl ester results in increased vasoconstriction, in Aorta (PMID 39551421)
- Glyburide inhibits the reaction [Pinacidil inhibits the reaction [3-Pyridinecarboxylic acid, 1,4-dihydro-2,6-dimethyl-5-nitro-4-(2-(trifluoromethyl)phenyl)-, Methyl ester results in increased vasoconstriction]], in Kidney, Arterioles (PMID 7586223)
- Limonene inhibits the reaction [3-Pyridinecarboxylic acid, 1,4-dihydro-2,6-dimethyl-5-nitro-4-(2-(trifluoromethyl)phenyl)-, Methyl ester results in increased vasoconstriction], in Aorta (PMID 39551421)
- Pinacidil inhibits the reaction [3-Pyridinecarboxylic acid, 1,4-dihydro-2,6-dimethyl-5-nitro-4-(2-(trifluoromethyl)phenyl)-, Methyl ester results in increased vasoconstriction], in Kidney, Arterioles (PMID 7586223)
